Organism: Mus musculus

Receptors in cell-cell communication lists:
- Fgfr1 (Fibroblast growth factor receptor 1): listed by LIANA mouse consensus, NicheNet v1, OmniPath ligrecextra; predicted; PMID 37286607, 29342138
- Igf1r (Insulin-like growth factor 1 receptor): listed by NicheNet v1, Yuzwa 2016; predicted
- A0A0J9YUX1: listed by OmniPath ligrecextra; PMID 37286607
- A0A0R4IZY3: listed by OmniPath ligrecextra; PMID 37286607
- Fgfr2 (Fibroblast growth factor receptor 2): listed by NicheNet v1; predicted
- Fgfr3 (Fibroblast growth factor receptor 3): listed by NicheNet v1; predicted
- Fgfr4 (Fibroblast growth factor receptor 4): listed by NicheNet v1; predicted
- Insr (Insulin receptor): listed by NicheNet v1; predicted
- Pik3cb (Phosphatidylinositol 4,5-bisphosphate 3-kinase catalytic subunit beta isoform): listed by NicheNet v1; predicted

Ligand: Kl
Protein name: Klotho